Pathway: L-valine biosynthesis
Organism: Methanothrix thermoacetophila (strain DSM 6194 / JCM 14653 / NBRC 101360 / PT) (Methanosaeta thermophila)

Class: Amino-acid biosynthesis

Sub-pathway: L-valine from pyruvate
Step 2 of 4: Ketol-acid reductoisomerase (NADP(+)), gene ilvC (Mthe_0112), UniProt A0B5E0, EC 1.1.1.86
  (2R)-2,3-dihydroxy-3-methylbutanoate + NADP(+) = (2S)-2-acetolactate + NADPH + H(+) [RHEA:22068]
  (2R,3R)-2,3-dihydroxy-3-methylpentanoate + NADP(+) = (S)-2-ethyl-2-hydroxy-3-oxobutanoate + NADPH + H(+) [RHEA:13493]
  Cofactors: Mg(2+)
  Evidence for the pathway: by sequence model
Step 3 of 4: Dihydroxy-acid dehydratase, gene ilvD (Mthe_0673), UniProt A0B6Y9, EC 4.2.1.9
  (2R)-2,3-dihydroxy-3-methylbutanoate => 3-methyl-2-oxobutanoate + H2O [RHEA:24809]
  (2R,3R)-2,3-dihydroxy-3-methylpentanoate => (S)-3-methyl-2-oxopentanoate + H2O [RHEA:27694]
  Cofactors: [2Fe-2S] cluster, Mg(2+)
  Evidence for the pathway: by sequence model
